RHEA:67504: 1-nonadecanoyl-sn-glycero-3-phosphocholine + 1-octadecanoyl-2-(9Z-octadecenoyl)-sn-glycero-3-phosphocholine = 1-nonadecanoyl-2-(9Z-octadecenoyl)-sn-glycero-3-phosphocholine + 1-octadecanoyl-sn-glycero-3-phosphocholine

Left side:
- 1-nonadecanoyl-sn-glycero-3-phosphocholine: CHEBI:131989; formula C27H56NO7P, charge 0; SMILES CCCCCCCCCCCCCCCCCCC(=O)OC[C@@H](O)COP(=O)([O-])OCC[N+](C)(C)C
- 1-octadecanoyl-2-(9Z-octadecenoyl)-sn-glycero-3-phosphocholine [1-stearoyl-2-oleoyl-sn-glycero-3-phosphocholine]: CHEBI:75034; formula C44H86NO8P, charge 0; SMILES CCCCCCCC/C=C\CCCCCCCC(=O)O[C@H](COC(=O)CCCCCCCCCCCCCCCCC)COP(=O)([O-])OCC[N+](C)(C)C
Right side:
- 1-nonadecanoyl-2-(9Z-octadecenoyl)-sn-glycero-3-phosphocholine [1-nonadecanoyl-2-oleoyl-sn-glycero-3-phosphocholine]: CHEBI:172373; formula C45H88NO8P, charge 0; SMILES CCCCCCCC/C=C\CCCCCCCC(=O)O[C@H](COC(=O)CCCCCCCCCCCCCCCCCC)COP(=O)([O-])OCC[N+](C)(C)C
- 1-octadecanoyl-sn-glycero-3-phosphocholine [1-stearoyl-sn-glycero-3-phosphocholine]: CHEBI:73858; formula C26H54NO7P, charge 0; SMILES CCCCCCCCCCCCCCCCCC(=O)OC[C@@H](O)COP(=O)([O-])OCC[N+](C)(C)C
Reaction SMILES (left to right): CCCCCCCCCCCCCCCCCCC(=O)OC[C@@H](O)COP(=O)([O-])OCC[N+](C)(C)C.CCCCCCCC/C=C\CCCCCCCC(=O)O[C@H](COC(=O)CCCCCCCCCCCCCCCCC)COP(=O)([O-])OCC[N+](C)(C)C>>CCCCCCCC/C=C\CCCCCCCC(=O)O[C@H](COC(=O)CCCCCCCCCCCCCCCCCC)COP(=O)([O-])OCC[N+](C)(C)C.CCCCCCCCCCCCCCCCCC(=O)OC[C@@H](O)COP(=O)([O-])OCC[N+](C)(C)C
Status: approved, chemically balanced.

Enzymes curated in Swiss-Prot (1 proteins, 1 organisms):
- Drosophila melanogaster (Fruit fly): Taz, Tafazzin (Q9V6G5; physiological direction left-to-right and right-to-left; experimental; PMID:22941046)

Literature: PMID:22941046
